Regulon: STB5 regulon (part 4 of 4)
Species: Saccharomyces cerevisiae S288c
Database: YEASTRACT+
Systematic name: YHR178W
Product: Stb5p
Targets: 4322 genes: 646 with DNA binding evidence, 4224 with expression evidence, 548 with both
Sign: positive means that the factor raises the gene's expression

YPR158W-B, YPR159C-A, YNCO0029C, YNCD0020W, YNCE0004C, YNCE0013W, YNCL0032C, YNCP0019W, YNCO0031W, SCR1, SRG1, YBL100W-B, YDR524W-C, RUF21, COX26, FMP49, RDT1, YCL048W-A, CMI8, YEL009C-A, DPC7, YPR145C-A, RDN5-2, RDN5-3, RDN18-1,
YJR107C-A

RNA-seq analysis - TF Over-expression vs WT (indirect evidence; Bergman 2019, PMID 30924859). Strain cen.pk-113-5D. Condition: Overnight precultures in minimal medium (30°C, 200 rpm) that were scaled up in shake flasks before transferring to 600 mL bioreactors maintained at 30°C, 600 rpm stirring, 36 L h⁻¹ aeration, and pH 5.0. Samples were collected in the ethanol-consumption phase. Transcription factor gene overexpression. Genes positively regulated (750):
NHP6B, PBY1, FES1, VID24, TKL2, TEF2, MUD1, YBR138C, APD1, ICS2, AMN1, EXO5, UMP1, YPC1, MBA1, DER1, SDS24, YBR225W, THI2, YBR259W, SAF1, APE3, GEX1, PEX34, KAR4,
PBN1, APA1, GLK1, GFD2, AGP1, YCL021W-A, YCL001W-B, YCP4, PGK1, SRD1, PET18, BPH1, AHC2, TRX3, GYP7, WHI4, HBT1, YDL218W, RRI1, UGA4, YDL199C, MRX19, UGX2, CLB3, RPN5,
SRF1, HNT1, YDL124W, ATG20, GET3, NUR1, YDL086W, RXT3, BDF2, MPS1, MAF1, SNQ2, RAD28, PST2, MRH1, ENA2, NRG1, TPI1, CDC34, PST1, TGL2, UBC5, FMP16, AFR1, SLU7,
VTC5, DPB4, YDR124W, CPR1, HOM2, HSP42, CSN9, CBS2, RAV2, AHA1, YDR215C, MFB1, HTB1, HTA1, PAM1, SWM1, DIN7, YDR274C, PMP3, MTH1, INM2, PFU1, PMT7, YFT2, HXT7,
HXT6, HXT3, ESC2, SEM1, DXO1, CTS2, YRA1, RPT3, DIT1, PDR15, TRS120, STE14, SNX41, RPN9, SSN2, TSA2, TOM1, VPS52, SPG3, GNP1, GRX2, EMI2, SNA2, CAB1, KRE28,
HSP31, STL1, PAD1, YEL075C, HXT13, PRB1, SOM1, CYC7, MTC7, YEL023C, URA3, PMP2, GCN4, VAB2, FMP52, YER010C, PRE1, HEM14, BUD25, RPN3, KRE29, HVG1, GPP2, MRX1, YER079W,
RAD51, UBP9, YER121W, PMD1, MAG1, DDI1, BEM2, BUR6, BCK2, RPH1, BMH1, FMP10, TOG1, PUG1, YER188W, ACT1, AGX1, MDJ1, HXT10, SEC4, YPI1, UBP6, IGD1, ATG18, IRC5,
KGD4, RPN12, HXK1, ZIP2, CLG1, CHC1, COX13, CDC55, MND1, YGL176C, SAE2, XRN1, HUR1, RAD54, RCK1, AMS1, GPG1, VPS73, SPC105, YGL081W, RAD6, RPT6, ALG13, RIM8, RNA15,
OCH1, PNC1, ALK1, MPO1, STF2, NMA2, UGA1, YGR026W, YGR035C, NQM1, RME1, YGR050C, FMP48, MUP1, GID10, ROM1, YGR079W, NNF2, ESP1, YGR111W, COG2, YGR130C, PHB1, PRE9, BTN2,
TRS65, PEX35, TDH3, YPP1, YGR201C, MVB12, ZPR1, HSV2, AMA1, SPG1, PFK1, COQ6, YTA7, RNH70, SCW4, PXR1, BGL2, ERV29, GOS1, WSC4, RIM4, SOD2, YHR022C, MYO1, SLT2,
DOG2, FSH1, RSC30, PPE1, KSP1, RTC3, HXT4, HXT1, SBE22, GRE3, ERP5, NDT80, YHR138C, YHR139C-A, CHS7, CRP1, SPO12, ATG7, ENO2, STB5, GND1, CRG1, IMA3, CSS1, SUC2,
POT1, AIM20, ATG32, TPM2, AYR1, POG1, PRM5, PFK26, XBP1, SGA1, FYV10, YIL089W, RCI37, PCI8, MAM33, GPP1, PCL7, NEO1, SYG1, BCY1, BAR1, YIL014C-A, INP51, STS1, RPR2,
HYR1, GTT1, PAU15, NCE101, FMP33, HSP150, FBP26, VPS35, GLG2, YJL132W, NCA3, IME2, APS3, PRE3, MRX12, APL1, REC107, BNA1, RAD7, STE18, EMC2, BIR1, IME1, YJR098C, SOD1,
CPA2, YJR115W, MCM22, IML1, AAD10, COS5, MCH2, UBA1, MNN4, YKT6, HYM1, ASH1, FAS1, KKQ8, PIR3, KDX1, RCN1, GPM1, NNR2, APE1, CWP2, SRX1, YKL070W, YET1, MSN4,
MMO1, RGT1, UGP1, GPX1, PUT3, UFD4, CAP1, ECM9, DAL80, PLN1, FMP46, KTR2, DRE2, YKR075C, ECM4, MTD1, UBP11, SIR1, GEX2, VPS13, UBI4, HSP104, SSA2, ORC3, SSK1,
MEU1, YLR031W, NFG1, PDC1, STU2, YLR046C, MLO50, PER33, XYL2, BOS1, SIC1, GAL2, RAX2, ICT1, YLR108C, CCW12, TML25, YPS3, ACE2, RRN5, PCD1, ASP3-1, ASP3-3, YLR159W, YLR162W,
PUS5, SEC10, RFX1, TFS1, MMR1, UPS1, NCW2, PBA1, UCC1, YLR225C, ADY4, ARV1, SSP120, SYM1, YLR257W, GSY2, HSP60, LCB5, NEJ1, DCS1, YCS4, PIG1, CTS1, YLR287C, MEC3,
COQ11, YLR297W, EXG1, MMS22, GAS2, BUD8, TAL1, ATG33, VPS38, STE11, RPS22B, MDM30, REH1, SFP1, PUN1, RPN13, DCK1, ATG23, CAR2, RIF2, FMP27, PDP3, ERO1, MSC1, GTR1,
YML119W, ATR1, COQ5, TUB1, ORC1, TEM1, GAL80, RSE1, YAP1, GIS4, YML003W, CDC5, PEX9, MIH1, STB2, SOV1, UBX4, ABF2, RCO1, ISF1, YMR090W, CTF13, MUB1, SRT1, YMR103C,
HFD1, YMR114C, SHH3, YIM1, ALD3, DDR48, PAI3, SIP18, FPY1, ADD37, RTP1, HSC82, MRPS17, GCV2, SGS1, SPG5, RNH1, ADG3, GAD1, MLO1, ROY1, GPI12, YKU70, LIP1, DYN3,
FKS3, GLC8, ERR3, DDI2, ZIM17, MSB3, ALP1, BSC4, MPA43, SUI1, YNL234W, SPS19, SLZ1, CHS1, YNL190W, APC1, YGP1, IGO1, SPC98, NMA111, AVT4, PHO23, APP1, YPT53, APJ1,
TOM7, YNL058C, OCA2, IDP3, SIS1, ACC1, EGO4, BIO5, BIO3, MNT4, YNR068C, ARG8, SHR5, ZEO1, WSC3, IZH4, COQ3, SPO21, ATG19, SDH5, HST1, RTG1, ARG1, PRE6, OPI10,
LAG2, CMK2, PHO80, HSP10, HST3, STI1, DFG16, TMC1, LPL1, SLD7, CKA2, UBP2, BAG7, SFL1, ATG40, PUP1, YRR1, DCS2, MPC54, GAC1, YOR186W, SPR1, SLK19, DED1, PTP2,
STE4, AIM41, WTM1, RPN8, YOR289W, MBF1, CPA1, MCH5, HSH49, PDR10, TYE7, REV1, PYK2, SCP1, NDD1, FDH1, ERR2, HSP32, PLC1, CUB1, CLN2, HSP82, USV1, GRE1, UIP4,
NIP100, DAP1, MRX4, ATG29, SET6, PET20, TGS1, PRP46, KES1, MKK2, ISU1, RDS2, MEI5, YPL113C, SSE1, ATG21, RLM1, MOT1, MUK1, BTS1, RGL1, MFM1, SUR1, OAZ1, SGF11,
ECM23, CTF19, RET3, LSP1, SNF8, HAL1, REC8, MRL1, TMH18, AXL1, YPR127W, MSS18, TAZ1, NCE102, RHO1, AQY1, HPA2, YPR195C, HED1, BDH1, OAF1, GCV3, CDC19, KIN3, ROX3,
SSA3, PRX1, KIP1, TOD6, FUI1, PRE7, YBL029C-A, YBL029W, RRN10, NTH2, GPI18, HHF1, HHT1, OLA1, ETR1, GIP1, MUM2, AKL1, CNM1, ECM2, TIP1, BAP2, HSP26, ECM8, UBC4,
KHA1, SRS2, SIP4, ARG3, IML2, YJL070C, YHC3, TDH1, GYP6, IRC18, SNX4, YBR200W-A, YCR024C-B, YCR095W-A, RDN18-2, YDR098C-B, YDR210C-C, YDR261C-C, YDR316W-A, YDR365W-B, YDR365W-A, YER053C-A, YER078W-A, YER138C, YGR161C-D,
YGR038C-B, TLC1, YHR050W-A, YHR175W-A, YJL113W, RDN37-2, YLR035C-A, YLR154C-H, YLR154C-G, YLR157C-A, RRT15, YLR227W-A, YLR264C-A, YLR285C-A, YLR406C-A, YML039W, YMR045C, YNL284C-B, MCO10, YOR142W-B, YOR343W-B, YOR381W-A, YPR158C-D, COA2, 21S_RRNa,
AAP1, SNR42, SNR51, SNR55, SNR57, SNR61, SNR63, SNR67, SNR70, SNR76, SUS1, YDR210C-D, YDR261W-A, YDR261W-B, YGR161W-B, YGR174W-A, YJR029W, YPR158W-B, YNCC0001C, MIN6, YBL100W-B, YLR146W-A, YPR145C-A, RDN5-2, RDN5-3

RNA-seq analysis - TF Over-expression vs WT (indirect evidence; Bergman 2019, PMID 30924859). Strain cen.pk-113-5D. Condition: Cells at mid-log phase with YP-glycerol-lactate medium (glycerol-lactate medium). Genes positively regulated (771):
PBY1, AIM3, TEF2, YBR138C, ARA1, RIB7, AMN1, PGI1, MCM7, COS111, SDS24, PYC2, PDB1, PCS60, OM14, SWC5, ARC40, RIB5, POP4, SHM1, APE3, VAC17, MGR1, RNQ1, ILV6,
CDC10, YCP4, ACL1, THR4, SOL2, AHC2, ABP1, HMRA1, AAD3, COS7, SOR2, LRG1, GUD1, AIM6, PHO13, YPD1, GYP7, GCS1, SHS1, WHI4, HBT1, FMP45, CDC13, GDH2, NOP6,
GLE1, HEM3, RTN2, GGC1, SEC31, UFD2, PPH22, VMA1, INH1, PCL9, DLD1, UGA3, ENT1, DHH1, STE7, CLB3, RPN5, COP1, YDL144C, CCT4, BPL1, RPO21, RGT2, ARF2, RDI1,
PPH21, CDC53, YDL129W, CDC48, HNT1, SNA4, EXP1, YFH1, HEM25, CYK3, ATG20, TRM3, TMA17, DUN1, GET3, RPN6, SRP14, NUR1, YDL086W, YDL085C-A, SUB2, MRK1, MDH3, BRE1, BDF2,
COX9, IDP1, USO1, MCH1, NPC2, FAD1, MTF2, ARP2, MRX9, YDL012C, RPT2, MED2, ATP16, NTH1, RAD57, SOK1, TRP1, GAL3, SNQ2, DAD1, VPS54, RAD28, PST2, MRH1, ARO3,
ENA1, HEM13, HEM12, TPI1, DBF4, CDC34, PST1, YOS9, YDR061W, PAA1, IPT1, SNF11, TPS2, VPS41, PDC2, SSS1, RRP1, UBC13, GIS1, GRX3, BMH2, TRS85, TRM1, DPB4, KIN1,
ARO1, SAC6, YCF1, RGP1, HPR1, MTQ2, DOP1, TAF12, SWI5, EKI1, KGD2, ENT5, CPR1, HOM2, ACL4, NBP2, CWC15, TAF10, CDC37, STB3, NGG1, UBC1, SDH4, NVJ3, SAS4,
CDC1, UPS3, SLY1, REF2, RKM2, VPS64, MSC2, UME6, MSS4, ADR1, VHS1, YDR248C, AKR1, PEX10, CIA1, PMP3, MTH1, RRP45, GCN2, INM2, SRP101, SSD1, DPL1, MHR1, ATP5,
CFT1, CPR5, HNT2, PFU1, PMT7, SUM1, MCM21, SWA2, YSP2, SKP1, PEX3, RQC1, MSN5, YDR341C, SVF1, MRP1, PAL1, YPS7, ATP22, SBE2, TRR1, TRP4, GGA1, ESC2, SEM1,
DXO1, VPS74, FRQ1, BCS1, ATP17, RGA2, YRA1, ATO3, RVS167, UBA2, RPT3, NCB2, MRP20, TRS120, STE14, HKR1, SIP1, DYN2, SNX41, RPN9, PPM1, PPZ2, TOM1, MRPL28, STP1,
RMT2, PKH3, TLG1, PRP3, SNF1, PHO8, VPS60, RIB3, ITR1, SAM2, SPG3, PSP1, GNP1, SMT3, EMI1, GRX2, EMI2, GRH1, URC2, SNA2, QCR7, CAB1, STL1, HXT13, AVT2,
PRB1, SOM1, PCM1, SDD1, FRD1, YEF1, UTR2, UTR4, HYP2, MTC7, GLC3, GCN4, FMP52, YER010C, PRE1, HEM14, FAA2, PRO3, YPT31, YER034W, SAH1, ACA1, HIS1, MOT2, ARG56,
ICP55, TRP2, SHC1, GDI1, UBP5, YER152C, ECM32, BMH1, PDA1, FMP10, COS4, DDI3, DAK2, ACT1, YPT1, TUB2, AGX1, GAT1, LPD1, HXT10, SEC4, HIS2, COS12, YGL262W, YPS5,
SAP4, MDS3, DSD1, COX13, COX4, YGL176C, XRN1, SUT1, ARO2, TIP20, MET13, CDC20, MPC1, RAD6, ALG13, TRP5, PIB2, ALK1, SCL1, CUL3, UGA1, ACB1, NQM1, RME1, MUP1,
TWF1, PIL1, CTT1, DBF2, CLB1, CLD1, PHB1, PRE9, ECL1, CHO2, ERG1, QCR9, TYS1, TDH3, XKS1, BNS1, PEX21, YAP1802, LSC2, RIE1, COQ6, GND2, MAL13, COS6, SBP1,
RIM101, RIM4, VPS29, ARG4, MYO1, THR1, YHI9, DOG2, COX6, YHR112C, ARO9, RPC10, CRP1, SPO12, ATG7, STB5, GND1, IMA3, CSS1, POT1, ATG32, KGD1, AYR1, POR2, MOB1,
SGA1, ARC15, GVP36, INP51, VLD1, RPR2, DAL3, NRE1, HYR1, YJL218W, REE1, IMA5, HXT8, ERG20, HSP150, VPS35, IRC9, YAK1, GLG2, RPE1, IME2, GSM1, RNR2, PRE3, MRX12,
MHO1, ESS1, BNA1, MNN14, BNA2, EMC2, BUD4, IME1, SFC1, YJR098C, URA8, SOD1, ADO1, NNF1, ATP2, ENT3, VPS70, YJR146W, BAT2, COS5, YKL222C, JEN1, UBA1, ADD66, MNN4,
ACP1, FAT3, ASH1, LOT5, FAS1, PIR1, SDH1, RPT1, MRP8, SDH3, SBA1, PRR1, HAP4, AAT1, GFA1, APE1, MDH1, VMA5, YKL069W, MSN4, FBA1, CSE4, MMO1, PHD1, YKL033W-A,
SPT23, ATP7, PUT3, FOX2, KAE1, GAP1, YLL053C, AQY2, SDH2, UBI4, SSA2, PPR1, BRE2, PML1, MEU1, SIC1, ALT1, CCW12, YLR111W, YLR112W, ACE2, YLR152C, ACS2, ASP3-1, IDP2,
MMR1, MCM5, ECM38, EXG1, ACO1, DIC1, TAL1, YLR363W-A, VID22, FBP1, BDF1, YLR419W, DCK1, DIF1, LSM3, YML131W, ERG13, TUB3, NDI1, YML119W, ATR1, COQ5, TSL1, TAF13, VPS9,
RPM2, ALO1, TUB1, TEM1, SUR7, RSE1, CAT2, RCF1, TSA1, ERG6, YPT7, CDC5, PLB1, PEX9, MAC1, EIS1, HOF1, RCH1, MIH1, ARG7, MOT3, RCO1, NAM7, ISF1, YMR099C,
YMR103C, YPK2, RPL15B, NCW1, STO1, NDE1, DNF3, DDR48, YMR181C, RTP1, HSC82, SPG5, VTI1, PFK2, FAA4, HOR7, TPS3, YMR262W, DSK2, AEP2, YME2, ADH2, YMR315W, ADH6, COS1,
DDI2, EGT2, DAL82, GOR1, ALP1, GIS2, LAP3, URE2, YNL208W, SPS18, SPS19, PSY2, CHS1, YNL190W, RHO5, APC1, PSD1, FMP41, YNL146W, FPR1, YNL134C, CPT1, TOM70, DMA2, AVT4,
YNL092W, EOS1, TPM1, NIS1, MLF3, LAT1, SUN4, YNL058C, OCA2, POR1, COX5A, YNL046W, LAP2, NCE103, SIS1, BUD17, EGO4, COQ2, BIO5, BIO4, BIO3, DSE4, GRE2, PEX11, RIB4,
MDH2, MCH4, PTH4, ZEO1, WSC3, ATG34, ATP19, NBA1, ARG1, DDR2, GSH2, PRE6, TAT2, RPB11, ALG6, AUS1, HST3, BUB3, CUE5, CYT1, LPX1, PTC5, CRC1, RIO1, GCY1,
BAG7, LSC1, MDM32, PUP1, GET4, RPS28A, GAC1, DCI1, LIP5, MCA1, HIS3, ODC2, HER1, MCP1, WTM1, APC5, TUM1, DSE3, TPO4, YOR302W, CPA1, SFG1, COT1, PRO2, FRT1,
VMA4, YOR342C, YOR343C, PUT4, SCP1, ALD4, SAM4, FUM1, CUB1, RBD2, IQG1, HSP82, YIG1, NAB3, POS5, UIP4, OYE3, AIM44, PXA1, FRK1, ISU1, CAR1, CQD1, DPC25, ATP4,
BTS1, ALD6, GRX5, SUR1, LEE1, RET3, CIT3, CMR3, YPR015C, MCM4, YMC1, FCY1, TKL1, MDM36, PRE2, MRI1, CLB2, YPR148C, NCE102, GPH1, MMS1, RHO1, GDB1, QCR2, COX1,
BDH1, ACS1, CCR4, SSA1, KIN3, RTG3, ATP1, BNA4, UBP13, PRX1, YEL1, SHP1, ECM13, PET9, SLA1, UGA2, ETR1, CHS2, ZTA1, MUM2, HSP26, YBR085C-A, SIP4, IML2, MPM1,
IRC8, SDH9, MAD2, RDN18-2, YER053C-A, YER078W-A, YHR050W-A, YLR285C-A, GIP2, YOR142W-B, COA2, YPL119C-A, 15S_RRNa, 21S_RRNa, AAP1, SCR1, YBL100W-B, YDR524W-C, RUF21, COX26, YDL022C-A

RNA-seq analysis - TF Over-expression vs WT (indirect evidence; Bergman 2019, PMID 30924859). Strain cen.pk-113-5D. Condition: Overnight precultures in minimal medium (30°C, 200 rpm) that were scaled up in shake flasks before transferring to 600 mL bioreactors maintained at 30°C, 600 rpm stirring, 36 L h⁻¹ aeration, and pH 5.0. Samples were collected in steady state conditions. Transcription factor gene overexpression. Genes positively regulated (771):
PBY1, AIM3, TEF2, YBR138C, ARA1, RIB7, AMN1, PGI1, MCM7, COS111, SDS24, PYC2, PDB1, PCS60, OM14, SWC5, ARC40, RIB5, POP4, SHM1, APE3, VAC17, MGR1, RNQ1, ILV6,
CDC10, YCP4, ACL1, THR4, SOL2, AHC2, ABP1, HMRA1, AAD3, COS7, SOR2, LRG1, GUD1, AIM6, PHO13, YPD1, GYP7, GCS1, SHS1, WHI4, HBT1, FMP45, CDC13, GDH2, NOP6,
GLE1, HEM3, RTN2, GGC1, SEC31, UFD2, PPH22, VMA1, INH1, PCL9, DLD1, UGA3, ENT1, DHH1, STE7, CLB3, RPN5, COP1, YDL144C, CCT4, BPL1, RPO21, RGT2, ARF2, RDI1,
PPH21, CDC53, YDL129W, CDC48, HNT1, SNA4, EXP1, YFH1, HEM25, CYK3, ATG20, TRM3, TMA17, DUN1, GET3, RPN6, SRP14, NUR1, YDL086W, YDL085C-A, SUB2, MRK1, MDH3, BRE1, BDF2,
COX9, IDP1, USO1, MCH1, NPC2, FAD1, MTF2, ARP2, MRX9, YDL012C, RPT2, MED2, ATP16, NTH1, RAD57, SOK1, TRP1, GAL3, SNQ2, DAD1, VPS54, RAD28, PST2, MRH1, ARO3,
ENA1, HEM13, HEM12, TPI1, DBF4, CDC34, PST1, YOS9, YDR061W, PAA1, IPT1, SNF11, TPS2, VPS41, PDC2, SSS1, RRP1, UBC13, GIS1, GRX3, BMH2, TRS85, TRM1, DPB4, KIN1,
ARO1, SAC6, YCF1, RGP1, HPR1, MTQ2, DOP1, TAF12, SWI5, EKI1, KGD2, ENT5, CPR1, HOM2, ACL4, NBP2, CWC15, TAF10, CDC37, STB3, NGG1, UBC1, SDH4, NVJ3, SAS4,
CDC1, UPS3, SLY1, REF2, RKM2, VPS64, MSC2, UME6, MSS4, ADR1, VHS1, YDR248C, AKR1, PEX10, CIA1, PMP3, MTH1, RRP45, GCN2, INM2, SRP101, SSD1, DPL1, MHR1, ATP5,
CFT1, CPR5, HNT2, PFU1, PMT7, SUM1, MCM21, SWA2, YSP2, SKP1, PEX3, RQC1, MSN5, YDR341C, SVF1, MRP1, PAL1, YPS7, ATP22, SBE2, TRR1, TRP4, GGA1, ESC2, SEM1,
DXO1, VPS74, FRQ1, BCS1, ATP17, RGA2, YRA1, ATO3, RVS167, UBA2, RPT3, NCB2, MRP20, TRS120, STE14, HKR1, SIP1, DYN2, SNX41, RPN9, PPM1, PPZ2, TOM1, MRPL28, STP1,
RMT2, PKH3, TLG1, PRP3, SNF1, PHO8, VPS60, RIB3, ITR1, SAM2, SPG3, PSP1, GNP1, SMT3, EMI1, GRX2, EMI2, GRH1, URC2, SNA2, QCR7, CAB1, STL1, HXT13, AVT2,
PRB1, SOM1, PCM1, SDD1, FRD1, YEF1, UTR2, UTR4, HYP2, MTC7, GLC3, GCN4, FMP52, YER010C, PRE1, HEM14, FAA2, PRO3, YPT31, YER034W, SAH1, ACA1, HIS1, MOT2, ARG56,
ICP55, TRP2, SHC1, GDI1, UBP5, YER152C, ECM32, BMH1, PDA1, FMP10, COS4, DDI3, DAK2, ACT1, YPT1, TUB2, AGX1, GAT1, LPD1, HXT10, SEC4, HIS2, COS12, YGL262W, YPS5,
SAP4, MDS3, DSD1, COX13, COX4, YGL176C, XRN1, SUT1, ARO2, TIP20, MET13, CDC20, MPC1, RAD6, ALG13, TRP5, PIB2, ALK1, SCL1, CUL3, UGA1, ACB1, NQM1, RME1, MUP1,
TWF1, PIL1, CTT1, DBF2, CLB1, CLD1, PHB1, PRE9, ECL1, CHO2, ERG1, QCR9, TYS1, TDH3, XKS1, BNS1, PEX21, YAP1802, LSC2, RIE1, COQ6, GND2, MAL13, COS6, SBP1,
RIM101, RIM4, VPS29, ARG4, MYO1, THR1, YHI9, DOG2, COX6, YHR112C, ARO9, RPC10, CRP1, SPO12, ATG7, STB5, GND1, IMA3, CSS1, POT1, ATG32, KGD1, AYR1, POR2, MOB1,
SGA1, ARC15, GVP36, INP51, VLD1, RPR2, DAL3, NRE1, HYR1, YJL218W, REE1, IMA5, HXT8, ERG20, HSP150, VPS35, IRC9, YAK1, GLG2, RPE1, IME2, GSM1, RNR2, PRE3, MRX12,
MHO1, ESS1, BNA1, MNN14, BNA2, EMC2, BUD4, IME1, SFC1, YJR098C, URA8, SOD1, ADO1, NNF1, ATP2, ENT3, VPS70, YJR146W, BAT2, COS5, YKL222C, JEN1, UBA1, ADD66, MNN4,
ACP1, FAT3, ASH1, LOT5, FAS1, PIR1, SDH1, RPT1, MRP8, SDH3, SBA1, PRR1, HAP4, AAT1, GFA1, APE1, MDH1, VMA5, YKL069W, MSN4, FBA1, CSE4, MMO1, PHD1, YKL033W-A,
SPT23, ATP7, PUT3, FOX2, KAE1, GAP1, YLL053C, AQY2, SDH2, UBI4, SSA2, PPR1, BRE2, PML1, MEU1, SIC1, ALT1, CCW12, YLR111W, YLR112W, ACE2, YLR152C, ACS2, ASP3-1, IDP2,
MMR1, MCM5, ECM38, EXG1, ACO1, DIC1, TAL1, YLR363W-A, VID22, FBP1, BDF1, YLR419W, DCK1, DIF1, LSM3, YML131W, ERG13, TUB3, NDI1, YML119W, ATR1, COQ5, TSL1, TAF13, VPS9,
RPM2, ALO1, TUB1, TEM1, SUR7, RSE1, CAT2, RCF1, TSA1, ERG6, YPT7, CDC5, PLB1, PEX9, MAC1, EIS1, HOF1, RCH1, MIH1, ARG7, MOT3, RCO1, NAM7, ISF1, YMR099C,
YMR103C, YPK2, RPL15B, NCW1, STO1, NDE1, DNF3, DDR48, YMR181C, RTP1, HSC82, SPG5, VTI1, PFK2, FAA4, HOR7, TPS3, YMR262W, DSK2, AEP2, YME2, ADH2, YMR315W, ADH6, COS1,
DDI2, EGT2, DAL82, GOR1, ALP1, GIS2, LAP3, URE2, YNL208W, SPS18, SPS19, PSY2, CHS1, YNL190W, RHO5, APC1, PSD1, FMP41, YNL146W, FPR1, YNL134C, CPT1, TOM70, DMA2, AVT4,
YNL092W, EOS1, TPM1, NIS1, MLF3, LAT1, SUN4, YNL058C, OCA2, POR1, COX5A, YNL046W, LAP2, NCE103, SIS1, BUD17, EGO4, COQ2, BIO5, BIO4, BIO3, DSE4, GRE2, PEX11, RIB4,
MDH2, MCH4, PTH4, ZEO1, WSC3, ATG34, ATP19, NBA1, ARG1, DDR2, GSH2, PRE6, TAT2, RPB11, ALG6, AUS1, HST3, BUB3, CUE5, CYT1, LPX1, PTC5, CRC1, RIO1, GCY1,
BAG7, LSC1, MDM32, PUP1, GET4, RPS28A, GAC1, DCI1, LIP5, MCA1, HIS3, ODC2, HER1, MCP1, WTM1, APC5, TUM1, DSE3, TPO4, YOR302W, CPA1, SFG1, COT1, PRO2, FRT1,
VMA4, YOR342C, YOR343C, PUT4, SCP1, ALD4, SAM4, FUM1, CUB1, RBD2, IQG1, HSP82, YIG1, NAB3, POS5, UIP4, OYE3, AIM44, PXA1, FRK1, ISU1, CAR1, CQD1, DPC25, ATP4,
BTS1, ALD6, GRX5, SUR1, LEE1, RET3, CIT3, CMR3, YPR015C, MCM4, YMC1, FCY1, TKL1, MDM36, PRE2, MRI1, CLB2, YPR148C, NCE102, GPH1, MMS1, RHO1, GDB1, QCR2, COX1,
BDH1, ACS1, CCR4, SSA1, KIN3, RTG3, ATP1, BNA4, UBP13, PRX1, YEL1, SHP1, ECM13, PET9, SLA1, UGA2, ETR1, CHS2, ZTA1, MUM2, HSP26, YBR085C-A, SIP4, IML2, MPM1,
IRC8, SDH9, MAD2, RDN18-2, YER053C-A, YER078W-A, YHR050W-A, YLR285C-A, GIP2, YOR142W-B, COA2, YPL119C-A, 15S_RRNa, 21S_RRNa, AAP1, SCR1, YBL100W-B, YDR524W-C, RUF21, COX26, YDL022C-A

RNA-seq analysis - TF Over-expression vs WT (indirect evidence; Bergman 2019, PMID 30924859). Strain cen.pk-113-5D. Condition: Cells at mid-log phase with YP-glycerol-lactate medium (glycerol-lactate medium). Genes negatively regulated (703):
VID24, SND3, TKL2, ICS2, CDC28, SSE2, YBR184W, RPS9B, RPL21A, TDP1, VVS1, GPX2, BIT2, HSM3, SSH1, YBR284W, SUL1, PHO89, MAL31, MAL32, PAU24, MRC1, KTA1, SPS22, FUS1,
AGP1, LEU2, CIT2, YCR006C, ADP1, SRD1, HSP30, NPP1, HCM1, ATG15, FUB1, PAU3, THI13, YDL218W, ASF2, MSH5, PRM7, PDS1, SPR28, MFB1, GTB1, YDR222W, CRF1, HTB1, COX20,
RTN1, FMN1, MET32, YDR274C, HXT7, HXT3, ESF1, TSA2, MFA1, IZH1, SPS1, FDC1, YRF1-1, DLD3, RPL12A, PAU2, GTA1, ANP1, ECM10, VMA3, URA3, TIM9, NPP2, MNN1, NOP16,
TIR1, SPC25, GPA2, ARB1, PHM8, HVG1, ISD11, PIC2, RPL34A, PET117, CEM1, GPP2, RNR1, RPS24A, MET6, AST2, RPS8B, SSA4, SHO1, COM2, RPS26B, PMD1, YER137C, SPI1, YER158C,
YER186C, YER187W, THI5, AGP3, EMP47, SEC53, RPL22B, STE2, PAU5, IOC3, CSS2, ULI1, MET10, RPL2A, RPL29, ERJ5, HXK1, HXK2, NIF3, MIG2, TPN1, RPL9A, MRF1, RPL1B, RPS2,
YGK1, USE1, OLE1, PRM8, RIM8, OCH1, PNC1, MIG1, RPL24A, CWH41, ERG4, LEU1, COG7, MSB2, GSC2, RPL26B, SCM4, FMP48, ERG25, VHT1, PDC6, UTP22, CLB6, YGR111W, SHY1,
MEP1, TPO2, THI4, RPL24B, GTO1, CYS4, NSR1, TIF4631, PUS6, ATF2, HIP1, SNG1, YGR201C, RPS0A, TOS2, SMI1, BGL2, BIO2, IMA1, MAL11, MAL12, YHL050C, ECM34, YHL042W, ARN1,
VMR1, RPS20, RPL14B, ERG11, RPL27A, RPS27B, YHR022C, ERC1, YHR033W, MSC7, YHK8, YHR054C, CUP1-2, ERG7, PTC7, STE12, HXT4, HXT5, PAL2, ANS1, SPS100, RPL42B, RTT107, SOL3, MNL1,
SUC2, RPL40A, AXL2, RPL16A, CSM2, PRM5, LYS12, RSM25, SER33, HOP1, RPS24B, YIL059C, GPP1, RPL34B, MET30, APQ12, PRM2, RPL2B, PDR11, TIR3, EST3, MPH1, IST3, YAP5, DAL4,
MGA2, GTT1, ECM25, RPS22A, RPL39, MNN5, RPL17B, SET2, CIS3, ROQ1, SPT10, PRM10, YJL107C, SET4, GSH1, SAP185, TPH3, MET3, OSM1, YJR096W, LIH1, TDA4, RPS5, NMD5, MET5,
PMT4, RPS4A, DAN1, PGU1, AAD10, MCH2, URA1, STE6, SDS22, RPL17A, STE3, RPS27A, CMC1, RCI50, SLD2, YKL107W, CWP2, CWP1, HOT13, PSG1, LHS1, MPE1, SFK1, PRI2, SPC42,
GPX1, RPL14A, YKR005C, PRY2, DAL80, YSR3, KTR2, BET3, DRE2, YKR075C, MSA2, RPL40B, PCK1, VBA5, YLL066C, MMP1, HSU1, YCT1, YLL054C, FRE6, LDB18, RPL8B, FPS1, PAU17, POM33,
BPT1, YEH1, SOF1, NOC3, RLP24, POM34, YEH2, IZH3, RPL15A, YLR031W, RAD5, RSC58, MLH2, YLR036C, AFB1, NFG1, FRE8, RPS0B, EMA19, FCF2, NRS1, OSW2, ERG3, SHM2, RPL22A,
PER33, SND2, MEF1, RFU1, BUD20, FMP25, EMP46, GAL2, EMP70, CSF1, XDJ1, GEP5, SUL2, CDC45, LCL2, SEN2, REX3, AHP1, YLR122C, ZRT2, SLX4, TIS11, NHA1, ACF2, STM1,
ASP3-3, SHH4, RPS31, UPS2, CBF5, SWI6, TOS4, RPL37A, PEX13, NOP56, COQ9, CRR1, UTP13, BNA5, GPN3, MAP1, YEF3, CQD2, YLR255C, HAP1, YLR257W, RED1, YLR278C, RPS30A, GUF1,
MET17, EST2, BUD6, PEX30, RPL38, YLR326W, NMA1, RPS25B, NUP2, FKS1, GAS2, RPL26A, CIS1, KAP95, ORM2, ILV5, MDM30, SSQ1, ELO3, SMC6, RPS29A, CCW14, CST9, DUS3, DUS4,
RPL31B, CTR3, ATG17, MAG2, IMD3, TSR2, MRPL4, RPS1A, RPL6B, FPR4, SST2, NBP1, GAB1, YRF1-5, ERO1, PHO84, VAN1, AIM33, BET5, WAR1, RPL6A, SMA2, RPS1B, PIF1, IMD4,
AMD1, YOX1, RPS18B, RPS17A, NSE5, APT1, YML018C, PLB2, HXT2, ERG5, SOK2, MSS1, TAP42, AAC1, KAR5, TVP18, SDD2, PDS5, CTF18, SHH3, ERG29, RPL13B, RPS16A, YMR155W, TPP1,
MME1, ALD3, ALD2, PAI3, SIP18, RGM1, RPL36A, ROT1, RAD14, ERG2, GAS3, RPS10B, RPL20A, ADG3, GAD1, GTO3, YMR265C, RSN1, URA10, ADE4, FKS3, PAU19, SNZ2, THI12, AAD14,
PFA3, RPS19B, RPL18B, TOS6, PCL1, POP3, ERG24, PRM1, MET2, TEX1, ELA1, ADE12, GCR2, RPL42A, MPF1, EAF7, MLS1, DBP2, CYB5, POL1, RPS7B, RPL16B, AQR1, MSG5, BOP3,
HHF2, EFM6, CIT1, PHO91, YNR021W, CPR8, ZNG1, ALG12, AGA1, LYS9, YNR068C, BSC5, HXT11, HPF1, FRE7, PFK27, YOL131W, YGK3, RPS19A, MSB4, IZH4, HMI1, MSH2, PHM7, GPD2,
THI20, PSK2, RPS15, RPP2A, MSE1, IFM1, ESC8, CSI2, PFA4, IZH2, DNL4, TSR3, TIR4, HMS1, EXO1, TMC1, NRT1, CDC21, YVC1, RKI1, RPS7A, KTR1, LEU9, PNO1, SLP1,
SYC1, YOR186W, THI72, RPB10, STE13, RPL33B, HES1, MPD1, RPS10A, UAF30, YOR296W, NOP58, RPL20B, HSH49, PDR10, KRE5, YOR338W, MEK1, MSC6, VTS1, RAD17, FRE3, FIT2, PAU21, PAU22,
FEX2, SAM3, PBI1, KAR9, YAH1, RPL36B, HUT1, GRE1, FLC1, RPL1A, YPL216W, PRM3, MF(ALPHA)1, DAP1, SVS1, CDC60, PET20, ATG5, RPL33A, RPL5, IDI1, MSD1, RPS6A, YPL088W, HTC1,
MFM1, PDR12, PMA2, SVL3, SMA1, SKS1, HAL1, REC8, YPR014C, CSR2, NTO1, RPL43A, RPL11A, CLB5, CTR1, RPS23B, MEP3, KRE6, MET16, DPB2, AOS1, AQY1, SNR83, GDH3, PMT2,
ERP1, PAU7, YAR066W, YAR068W, SRO77, ROX3, RPL32, RPL23A, MOH1, FUI1, MRPL16, POL12, YBL029W, YBL028C, LSM2, FUS3, ACH1, HTA2, HTB2, FLR1, HHT1, GRX7, FUR4, POA1, OLA1,
YBR032W, HMT1, FAT1, RPS11B, REG2, YRO2, NRG2, BAP2, TAT1, PFF1, RPL19A, POL30, PRY1, TDH1, UBX6, TAD2, YPR204W, YCL019W, YCL012C, YDR034C-D, YER160C, YER138C, YGR035W-A, YGR109W-B, RUF5-2,
YHL009W-B, YIL082W-A, YJL113W, LSO1, YKL068W-A, YLR410W-A, YML039W, YMR175W-A, YOR343W-B, YPL257W-B, SNR4, SNR76, YDR210W-B, YDR261W-A, YDR261W-B, YGR161W-A, YGR161W-B, YHR213W-B, YNL054W-B, YOR192C-B, YNCL0032C, YNCP0019W, YNCG0037W, YNCG0002C, FMP49,
YCL048W-A, YPR145C-A, YHR054C-B

RNA-seq analysis - TF Over-expression vs WT (indirect evidence; Bergman 2019, PMID 30924859). Strain cen.pk-113-5D. Condition: Overnight precultures in minimal medium (30°C, 200 rpm) that were scaled up in shake flasks before transferring to 600 mL bioreactors maintained at 30°C, 600 rpm stirring, 36 L h⁻¹ aeration, and pH 5.0. Samples were collected in steady state conditions. Transcription factor gene overexpression. Genes negatively regulated (703):
VID24, SND3, TKL2, ICS2, CDC28, SSE2, YBR184W, RPS9B, RPL21A, TDP1, VVS1, GPX2, BIT2, HSM3, SSH1, YBR284W, SUL1, PHO89, MAL31, MAL32, PAU24, MRC1, KTA1, SPS22, FUS1,
AGP1, LEU2, CIT2, YCR006C, ADP1, SRD1, HSP30, NPP1, HCM1, ATG15, FUB1, PAU3, THI13, YDL218W, ASF2, MSH5, PRM7, PDS1, SPR28, MFB1, GTB1, YDR222W, CRF1, HTB1, COX20,
RTN1, FMN1, MET32, YDR274C, HXT7, HXT3, ESF1, TSA2, MFA1, IZH1, SPS1, FDC1, YRF1-1, DLD3, RPL12A, PAU2, GTA1, ANP1, ECM10, VMA3, URA3, TIM9, NPP2, MNN1, NOP16,
TIR1, SPC25, GPA2, ARB1, PHM8, HVG1, ISD11, PIC2, RPL34A, PET117, CEM1, GPP2, RNR1, RPS24A, MET6, AST2, RPS8B, SSA4, SHO1, COM2, RPS26B, PMD1, YER137C, SPI1, YER158C,
YER186C, YER187W, THI5, AGP3, EMP47, SEC53, RPL22B, STE2, PAU5, IOC3, CSS2, ULI1, MET10, RPL2A, RPL29, ERJ5, HXK1, HXK2, NIF3, MIG2, TPN1, RPL9A, MRF1, RPL1B, RPS2,
YGK1, USE1, OLE1, PRM8, RIM8, OCH1, PNC1, MIG1, RPL24A, CWH41, ERG4, LEU1, COG7, MSB2, GSC2, RPL26B, SCM4, FMP48, ERG25, VHT1, PDC6, UTP22, CLB6, YGR111W, SHY1,
MEP1, TPO2, THI4, RPL24B, GTO1, CYS4, NSR1, TIF4631, PUS6, ATF2, HIP1, SNG1, YGR201C, RPS0A, TOS2, SMI1, BGL2, BIO2, IMA1, MAL11, MAL12, YHL050C, ECM34, YHL042W, ARN1,
VMR1, RPS20, RPL14B, ERG11, RPL27A, RPS27B, YHR022C, ERC1, YHR033W, MSC7, YHK8, YHR054C, CUP1-2, ERG7, PTC7, STE12, HXT4, HXT5, PAL2, ANS1, SPS100, RPL42B, RTT107, SOL3, MNL1,
SUC2, RPL40A, AXL2, RPL16A, CSM2, PRM5, LYS12, RSM25, SER33, HOP1, RPS24B, YIL059C, GPP1, RPL34B, MET30, APQ12, PRM2, RPL2B, PDR11, TIR3, EST3, MPH1, IST3, YAP5, DAL4,
MGA2, GTT1, ECM25, RPS22A, RPL39, MNN5, RPL17B, SET2, CIS3, ROQ1, SPT10, PRM10, YJL107C, SET4, GSH1, SAP185, TPH3, MET3, OSM1, YJR096W, LIH1, TDA4, RPS5, NMD5, MET5,
PMT4, RPS4A, DAN1, PGU1, AAD10, MCH2, URA1, STE6, SDS22, RPL17A, STE3, RPS27A, CMC1, RCI50, SLD2, YKL107W, CWP2, CWP1, HOT13, PSG1, LHS1, MPE1, SFK1, PRI2, SPC42,
GPX1, RPL14A, YKR005C, PRY2, DAL80, YSR3, KTR2, BET3, DRE2, YKR075C, MSA2, RPL40B, PCK1, VBA5, YLL066C, MMP1, HSU1, YCT1, YLL054C, FRE6, LDB18, RPL8B, FPS1, PAU17, POM33,
BPT1, YEH1, SOF1, NOC3, RLP24, POM34, YEH2, IZH3, RPL15A, YLR031W, RAD5, RSC58, MLH2, YLR036C, AFB1, NFG1, FRE8, RPS0B, EMA19, FCF2, NRS1, OSW2, ERG3, SHM2, RPL22A,
PER33, SND2, MEF1, RFU1, BUD20, FMP25, EMP46, GAL2, EMP70, CSF1, XDJ1, GEP5, SUL2, CDC45, LCL2, SEN2, REX3, AHP1, YLR122C, ZRT2, SLX4, TIS11, NHA1, ACF2, STM1,
ASP3-3, SHH4, RPS31, UPS2, CBF5, SWI6, TOS4, RPL37A, PEX13, NOP56, COQ9, CRR1, UTP13, BNA5, GPN3, MAP1, YEF3, CQD2, YLR255C, HAP1, YLR257W, RED1, YLR278C, RPS30A, GUF1,
MET17, EST2, BUD6, PEX30, RPL38, YLR326W, NMA1, RPS25B, NUP2, FKS1, GAS2, RPL26A, CIS1, KAP95, ORM2, ILV5, MDM30, SSQ1, ELO3, SMC6, RPS29A, CCW14, CST9, DUS3, DUS4,
RPL31B, CTR3, ATG17, MAG2, IMD3, TSR2, MRPL4, RPS1A, RPL6B, FPR4, SST2, NBP1, GAB1, YRF1-5, ERO1, PHO84, VAN1, AIM33, BET5, WAR1, RPL6A, SMA2, RPS1B, PIF1, IMD4,
AMD1, YOX1, RPS18B, RPS17A, NSE5, APT1, YML018C, PLB2, HXT2, ERG5, SOK2, MSS1, TAP42, AAC1, KAR5, TVP18, SDD2, PDS5, CTF18, SHH3, ERG29, RPL13B, RPS16A, YMR155W, TPP1,
MME1, ALD3, ALD2, PAI3, SIP18, RGM1, RPL36A, ROT1, RAD14, ERG2, GAS3, RPS10B, RPL20A, ADG3, GAD1, GTO3, YMR265C, RSN1, URA10, ADE4, FKS3, PAU19, SNZ2, THI12, AAD14,
PFA3, RPS19B, RPL18B, TOS6, PCL1, POP3, ERG24, PRM1, MET2, TEX1, ELA1, ADE12, GCR2, RPL42A, MPF1, EAF7, MLS1, DBP2, CYB5, POL1, RPS7B, RPL16B, AQR1, MSG5, BOP3,
HHF2, EFM6, CIT1, PHO91, YNR021W, CPR8, ZNG1, ALG12, AGA1, LYS9, YNR068C, BSC5, HXT11, HPF1, FRE7, PFK27, YOL131W, YGK3, RPS19A, MSB4, IZH4, HMI1, MSH2, PHM7, GPD2,
THI20, PSK2, RPS15, RPP2A, MSE1, IFM1, ESC8, CSI2, PFA4, IZH2, DNL4, TSR3, TIR4, HMS1, EXO1, TMC1, NRT1, CDC21, YVC1, RKI1, RPS7A, KTR1, LEU9, PNO1, SLP1,
SYC1, YOR186W, THI72, RPB10, STE13, RPL33B, HES1, MPD1, RPS10A, UAF30, YOR296W, NOP58, RPL20B, HSH49, PDR10, KRE5, YOR338W, MEK1, MSC6, VTS1, RAD17, FRE3, FIT2, PAU21, PAU22,
FEX2, SAM3, PBI1, KAR9, YAH1, RPL36B, HUT1, GRE1, FLC1, RPL1A, YPL216W, PRM3, MF(ALPHA)1, DAP1, SVS1, CDC60, PET20, ATG5, RPL33A, RPL5, IDI1, MSD1, RPS6A, YPL088W, HTC1,
MFM1, PDR12, PMA2, SVL3, SMA1, SKS1, HAL1, REC8, YPR014C, CSR2, NTO1, RPL43A, RPL11A, CLB5, CTR1, RPS23B, MEP3, KRE6, MET16, DPB2, AOS1, AQY1, SNR83, GDH3, PMT2,
ERP1, PAU7, YAR066W, YAR068W, SRO77, ROX3, RPL32, RPL23A, MOH1, FUI1, MRPL16, POL12, YBL029W, YBL028C, LSM2, FUS3, ACH1, HTA2, HTB2, FLR1, HHT1, GRX7, FUR4, POA1, OLA1,
YBR032W, HMT1, FAT1, RPS11B, REG2, YRO2, NRG2, BAP2, TAT1, PFF1, RPL19A, POL30, PRY1, TDH1, UBX6, TAD2, YPR204W, YCL019W, YCL012C, YDR034C-D, YER160C, YER138C, YGR035W-A, YGR109W-B, RUF5-2,
YHL009W-B, YIL082W-A, YJL113W, LSO1, YKL068W-A, YLR410W-A, YML039W, YMR175W-A, YOR343W-B, YPL257W-B, SNR4, SNR76, YDR210W-B, YDR261W-A, YDR261W-B, YGR161W-A, YGR161W-B, YHR213W-B, YNL054W-B, YOR192C-B, YNCL0032C, YNCP0019W, YNCG0037W, YNCG0002C, FMP49,
YCL048W-A, YPR145C-A, YHR054C-B
